Organism: Homo sapiens

Complexes listed under this subunit:
[this subunit] x5 [PDB; PDB:1ias, PDB:3kcf, PDB:2x7o, PDB:3faa]
TGFR_AVR2A: ACVR2A, [this subunit] [CellChatDB, CellPhoneDB, Cellinker, ICELLNET; PMID 12414726, 16845371]

Subunit: TGFBR1